MNXR104562: Alpha-N-acetylgalactosaminide alpha-2,6-sialyltransferase 2

Reaction: CMP (MNXM1103302) + GD1beta (MNXM163394) = CMP-N-acetyl-beta-neuraminate (MNXM1103953) + GM1alpha (MNXM736105)
Not balanced or not checked.
Compounds:
- CMP (MNXM1103302; chebi:60377), C9H12N3O8P, charge -2, SMILES NC1=NC(=O)N([C@@H]2O[C@H](COP(=O)([O-])[O-])[C@@H](O)[C@H]2O)C=C1
- GD1beta (MNXM163394; keggG:G00132)
- CMP-N-acetyl-beta-neuraminate (MNXM1103953; chebi:57812), C20H29N4O16P, charge -2, SMILES CC(=O)N[C@H]1[C@H]([C@H](O)[C@H](O)CO)O[C@](OP(=O)([O-])OC[C@H]2O[C@@H](N3C=CC(N)=NC3=O)[C@H](O)[C@@H]2O)(C(=O)[O-])C[C@@H]1O
- GM1alpha (MNXM736105; biggM:gm1a_cho)

The same reaction in each source database:
- BiGG ST6GALNAC24_cho (Alpha-N-acetylgalactosaminide alpha-2,6-sialyltransferase 2): H+ + CMP C9H12N3O8P + GD1beta = CMP-N-acetylneuraminate + GM1alpha
